Synthesis pathway of compounds 6–10 from compound 1
Synthesis, In Silico and In Vitro Assessment of New Quinazolinones as Anticancer Agents via Potential AKT Inhibition. Ahmed A. Noser, et al. Molecules. 2020 Oct;25(20):4780. PMC7594071, S2

The synthesis pathway of compounds 6–10 from compound 1.
